Reaction: 2 S-adenosyl-L-homocysteine (MNXM1102167) + sirohydrochlorin (MNXM740871) = 2 S-adenosyl-L-methionine (MNXM1363767) + Uroporphyrin III (MNXM739178)
Not balanced or not checked.

The same reaction in each source database:
- ModelSEED: 2 S-Adenosyl-L-methionine + 2 H+ + Uroporphyrin III = 2 S-Adenosyl-homocysteine + Sirohydrochlorin

Names: S-Adenosyl-L-methionine:uroporphyrin-III C-methyltransferase; R03950; uroporphyrinogen-III C-methyltransferase
EC numbers: 2.1.1.107 (uroporphyrinogen-III C-methyltransferase)
Source identifiers: ModelSEED rxn02776
MetaNetX MNXR148471
